Thiamine diphosphate biosynthesis in Thalassiosira pseudonana (Marine diatom) (Cyclotella nana)

Class: Cofactor biosynthesis

Member: Thiazole synthase, gene thiG, UniProt A0T103, EC 2.8.1.10
  [ThiS sulfur-carrier protein]-C-terminal-Gly-aminoethanethioate + 2-iminoacetate + 1-deoxy-D-xylulose 5-phosphate = [ThiS sulfur-carrier protein]-C-terminal Gly-Gly + 2-[(2R,5Z)-2-carboxy-4-methylthiazol-5(2H)-ylidene]ethyl phosphate + 2 H2O + H(+) [RHEA:26297]
  Location: Plastid, chloroplast
  Evidence for the pathway: by sequence model
